HMGN1: pathway-derived functional interactions
Reactome functional interaction network. Organism: Homo sapiens.

- HMGN1 is acted on by [activation] RPS6KA5.